Lycopene (part 1 of 2)
Mus musculus, Comparative Toxicogenomics Database, MeSH D000077276

Lycopene results in increased expression of mRNA:
- Arnt, Cyp1a2, Cyp1b1, Cyp2j5, Cyp4v3, Gpx3, Gpx6, Gpx7, Gpx8, Keap1, Nr1i2, Nr1i3, Pparg, Sod1 (PMID 36216167)
- Bax, Casp3, Casp8, Casp9 (PMID 26742427)
- Prkaa2 (PMID 30360616)

Lycopene results in decreased expression of mRNA:
- C1qa, C4b, Csprs, Ctss, Cxcl14, Gfap, Lyz1, Pah, Skap2 (PMID 19555370)
- Bcl2 (PMID 26742427)
- Txn2 (PMID 36216167)

Lycopene results in increased expression of protein:
- Gclm, Nr1i2 (PMID 36216167)
- Ctnnb1 (PMID 36087924)
- Gja1 (PMID 16091010)

Lycopene results in decreased activity of protein:
- Cyp1a1, Cyp1b1 (PMID 19329757)

Lycopene results in decreased phosphorylation of protein:
- Gja1 (PMID 36087924)

Lycopene results in increased phosphorylation of protein:
- Prkaa2 (PMID 30360616)

Interactions in context:
- [Lycopene co-treated with Atrazine] results in increased expression of AHR mRNA (PMID 36216167)
- Lycopene inhibits the reaction [Atrazine results in increased expression of AHR protein] (PMID 36216167)
- Lycopene inhibits the reaction [Diethylhexyl Phthalate results in increased expression of AHR mRNA] (PMID 34670089, 36403809)
- Lycopene inhibits the reaction [Diethylhexyl Phthalate results in increased expression of AHR protein] (PMID 34670089)
- Lycopene inhibits the reaction [Diethylhexyl Phthalate results in increased expression of and results in increased localization of AHR protein] (PMID 36403809)
- Lycopene inhibits the reaction [Galactose results in increased expression of AIF1 protein] (PMID 28974442)
- Lycopene inhibits the reaction [Zearalenone results in decreased activity of ALAD protein] (PMID 25682699)
- Lycopene inhibits the reaction [Atrazine results in decreased expression of AQP1 mRNA] (PMID 33960999)
- Lycopene inhibits the reaction [Atrazine results in increased expression of AQP11 mRNA] (PMID 33960999)
- Lycopene inhibits the reaction [Atrazine results in increased expression of AQP2 mRNA] (PMID 33960999)
- Lycopene inhibits the reaction [Atrazine results in increased expression of AQP2 protein] (PMID 33960999)
- Lycopene inhibits the reaction [Atrazine results in increased expression of AQP4 mRNA] (PMID 33960999)
- Lycopene inhibits the reaction [Atrazine results in increased expression of AQP6 mRNA] (PMID 33960999)
- Lycopene inhibits the reaction [Atrazine results in increased expression of AQP7 mRNA] (PMID 33960999)
- [Diethylhexyl Phthalate co-treated with Lycopene] results in decreased expression of ARNT mRNA (PMID 34670089)
- Lycopene inhibits the reaction [Atrazine results in increased expression of ARNT mRNA] (PMID 36216167)
- Lycopene inhibits the reaction [Diethylhexyl Phthalate results in increased expression of ARNT mRNA] (PMID 36403809)
- Lycopene inhibits the reaction [Diethylhexyl Phthalate results in increased expression of ARNT protein] (PMID 36403809)
- Lycopene inhibits the reaction [Atrazine results in decreased expression of ATG10 mRNA] (PMID 30360616)
- Lycopene inhibits the reaction [Atrazine results in increased expression of ATG13 mRNA] (PMID 30360616)
- Lycopene inhibits the reaction [Atrazine results in increased expression of ATG14 mRNA] (PMID 30360616)
- Lycopene inhibits the reaction [Atrazine results in decreased expression of ATG16L1 mRNA] (PMID 30360616)
- Lycopene inhibits the reaction [Atrazine results in increased expression of ATG16L2 mRNA] (PMID 30360616)
- Lycopene inhibits the reaction [Atrazine results in increased expression of ATG2B mRNA] (PMID 30360616)
- Lycopene inhibits the reaction [Atrazine results in decreased expression of ATG3 mRNA] (PMID 30360616)
- Lycopene inhibits the reaction [Atrazine results in decreased expression of ATG4A mRNA] (PMID 30360616)
- Lycopene inhibits the reaction [Atrazine results in increased expression of ATG4B mRNA] (PMID 30360616)
- Lycopene inhibits the reaction [Atrazine results in decreased expression of ATG4C mRNA] (PMID 30360616)
- Lycopene inhibits the reaction [Atrazine results in decreased expression of ATG5 mRNA] (PMID 30360616)
- Lycopene inhibits the reaction [Atrazine results in increased expression of ATG7 mRNA] (PMID 30360616)
- Lycopene inhibits the reaction [Atrazine results in increased expression of ATG9A mRNA] (PMID 30360616)
- Lycopene inhibits the reaction [Atrazine results in increased expression of ATG9B mRNA] (PMID 30360616)
- Lycopene inhibits the reaction [Atrazine affects the expression of ATP1A1 mRNA] (PMID 27112537)
- Lycopene inhibits the reaction [Atrazine results in decreased expression of ATP1A1 mRNA] (PMID 27112537, 33960999)
- Lycopene inhibits the reaction [Atrazine results in increased expression of ATP1A1 mRNA] (PMID 26476475)
- Lycopene inhibits the reaction [Atrazine results in decreased expression of ATP1A2 mRNA] (PMID 27112537, 33960999)
- Lycopene inhibits the reaction [Atrazine results in decreased expression of ATP1A3 mRNA] (PMID 26476475)
- Lycopene inhibits the reaction [Atrazine affects the expression of ATP1A4 mRNA] (PMID 26476475, 27112537)
- Lycopene inhibits the reaction [Atrazine results in decreased expression of ATP1B1 mRNA] (PMID 27112537, 33960999)
- Lycopene inhibits the reaction [Atrazine affects the expression of ATP1B2 mRNA] (PMID 26476475, 27112537)
- Lycopene inhibits the reaction [Atrazine results in decreased expression of ATP1B2 mRNA] (PMID 33960999)
- Lycopene inhibits the reaction [Atrazine affects the expression of ATP1B3 mRNA] (PMID 26476475)
- Lycopene inhibits the reaction [Atrazine results in decreased expression of ATP1B4 mRNA] (PMID 33960999)
- Lycopene inhibits the reaction [Atrazine results in increased expression of ATP1B4 mRNA] (PMID 26476475)
- Lycopene inhibits the reaction [Atrazine affects the expression of ATP2A1 mRNA] (PMID 27112537)
- Lycopene inhibits the reaction [Atrazine affects the expression of ATP2A2 mRNA] (PMID 27112537)
- Lycopene inhibits the reaction [Atrazine results in increased expression of ATP2A2 mRNA] (PMID 33960999)
- Lycopene inhibits the reaction [Atrazine results in decreased expression of ATP2A3 mRNA] (PMID 26476475, 27112537)
- Lycopene inhibits the reaction [Atrazine results in increased expression of ATP2A3 mRNA] (PMID 33960999)
- Lycopene inhibits the reaction [Atrazine affects the expression of ATP2B1 mRNA] (PMID 27112537)
- Lycopene inhibits the reaction [Atrazine results in decreased expression of ATP2B1 mRNA] (PMID 26476475)
- Lycopene inhibits the reaction [Atrazine results in increased expression of ATP2B1 mRNA] (PMID 33960999)
- Lycopene inhibits the reaction [Atrazine results in decreased expression of ATP2B2 mRNA] (PMID 26476475, 27112537)
- Lycopene inhibits the reaction [Atrazine results in decreased expression of ATP2B3 mRNA] (PMID 26476475, 27112537)
- Lycopene inhibits the reaction [Atrazine affects the expression of ATP2B4 mRNA] (PMID 26476475, 27112537)
- Lycopene inhibits the reaction [Atrazine results in decreased expression of ATP2C1 mRNA] (PMID 26476475, 27112537)
- Lycopene inhibits the reaction [Atrazine results in increased expression of ATP2C1 mRNA] (PMID 33960999)
- Lycopene inhibits the reaction [Atrazine affects the expression of ATP2C2 mRNA] (PMID 27112537)
- Lycopene inhibits the reaction [Atrazine results in decreased expression of ATP2C2 mRNA] (PMID 26476475, 33960999)
- Lycopene inhibits the reaction [Diethylhexyl Phthalate results in increased expression of BAK1 protein] (PMID 36583613)
- Lycopene inhibits the reaction [Diethylhexyl Phthalate results in increased expression of BAX mRNA] (PMID 36583613)
- Lycopene inhibits the reaction [Diethylhexyl Phthalate results in increased expression of BAX protein] (PMID 36583613)
- Lycopene inhibits the reaction [Sodium Fluoride results in increased expression of BAX mRNA] (PMID 27871895)
- Lycopene inhibits the reaction [Sodium Fluoride results in decreased expression of BCL2 mRNA] (PMID 27871895)
- BCO1 affects the reaction [Lycopene results in decreased abundance of Testosterone] (PMID 21935922)
- Lycopene inhibits the reaction [Galactose results in decreased expression of BDNF mRNA] (PMID 28974442)
- Lycopene inhibits the reaction [Galactose results in decreased expression of BDNF protein] (PMID 28974442)
- Lycopene inhibits the reaction [Atrazine results in increased expression of BECN1 mRNA] (PMID 30360616)
- Lycopene inhibits the reaction [Diethylhexyl Phthalate results in increased expression of CASP1 protein] (PMID 36610486)
- Lycopene inhibits the reaction [Diethylhexyl Phthalate results in increased expression of CASP3 protein] (PMID 36583613)
- Lycopene inhibits the reaction [Sodium Fluoride results in increased activity of CASP3 protein] (PMID 27871895)
- Lycopene inhibits the reaction [Sodium Fluoride results in increased expression of CASP3 mRNA] (PMID 27871895)
- Lycopene inhibits the reaction [Sodium Fluoride results in increased activity of CASP9 protein] (PMID 27871895)
- Lycopene inhibits the reaction [Sodium Fluoride results in increased expression of CASP9 mRNA] (PMID 27871895)
- Lycopene affects the reaction [Atrazine affects the expression of CAT mRNA] (PMID 36216167)
- Lycopene inhibits the reaction [Acetaminophen results in increased activity of CAT protein] (PMID 27989599)
- Lycopene inhibits the reaction [Atrazine results in decreased activity of CAT protein] (PMID 30360616, 36216167)
- Lycopene inhibits the reaction [Diethylhexyl Phthalate results in increased expression of CAT mRNA] (PMID 35917956)
- Lycopene inhibits the reaction [Diethylhexyl Phthalate results in increased expression of CAT protein] (PMID 36610486)
- Lycopene inhibits the reaction [Diethylhexyl Phthalate results in increased expression of CCL4 mRNA] (PMID 36583613)
- Lycopene inhibits the reaction [Diethylhexyl Phthalate results in increased expression of CCL5 mRNA] (PMID 36583613)
- Lycopene inhibits the reaction [mono-(2-ethylhexyl)phthalate results in decreased expression of CDH1 protein] (PMID 36087924)
- [Lycopene co-treated with mono-(2-ethylhexyl)phthalate] results in decreased expression of CDH2 protein (PMID 36087924)
- Lycopene inhibits the reaction [mono-(2-ethylhexyl)phthalate results in decreased expression of CDH2 protein] (PMID 36087924)
- Lycopene inhibits the reaction [Diethylhexyl Phthalate results in increased expression of CGAS mRNA] (PMID 36583613)
- Lycopene inhibits the reaction [Diethylhexyl Phthalate results in increased expression of CGAS protein] (PMID 36583613)
- Lycopene inhibits the reaction [Diethylhexyl Phthalate results in decreased expression of CLDN11 protein] (PMID 36087924)
- Lycopene inhibits the reaction [Diethylhexyl Phthalate results in decreased expression of CLDN5 protein] (PMID 36087924)
- Lycopene inhibits the reaction [mono-(2-ethylhexyl)phthalate results in decreased expression of CLDN5 protein] (PMID 36087924)
- Lycopene inhibits the reaction [Diethylhexyl Phthalate results in increased expression of CSF2 mRNA] (PMID 36583613)
- Lycopene inhibits the reaction [Diethylhexyl Phthalate results in decreased expression of CTNNB1 protein] (PMID 36087924)
- Lycopene inhibits the reaction [mono-(2-ethylhexyl)phthalate results in decreased expression of CTNNB1 protein] (PMID 36087924)
- Lycopene inhibits the reaction [Diethylhexyl Phthalate results in increased expression of CXCL10 mRNA] (PMID 36583613)
- Lycopene inhibits the reaction [Diethylhexyl Phthalate results in increased expression of CXCL10 protein] (PMID 36583613)
- Lycopene inhibits the reaction [Diethylhexyl Phthalate results in increased expression of CXCL2 mRNA] (PMID 36583613)
- Lycopene inhibits the reaction [Atrazine results in increased expression of CYB5A protein] (PMID 26775023)
- Lycopene inhibits the reaction [Atrazine results in increased expression of CYP1A1 mRNA] (PMID 26775023, 36216167)
- Lycopene inhibits the reaction [Diethylhexyl Phthalate results in increased expression of CYP1A1 mRNA] (PMID 34670089, 36403809)
- Lycopene inhibits the reaction [Diethylhexyl Phthalate results in increased expression of CYP1A1 protein] (PMID 34670089, 36403809)
- [Lycopene co-treated with Atrazine] results in increased expression of CYP1A2 mRNA (PMID 36216167)
- Lycopene inhibits the reaction [Atrazine results in increased expression of CYP1A2 mRNA] (PMID 26775023)
- Lycopene inhibits the reaction [Diethylhexyl Phthalate results in increased expression of CYP1A2 mRNA] (PMID 34670089)
- Lycopene inhibits the reaction [Diethylhexyl Phthalate results in increased expression of CYP1A2 protein] (PMID 34670089, 36403809)
- Lycopene affects the reaction [Atrazine results in increased expression of CYP1B1 mRNA] (PMID 26775023)
- [Lycopene co-treated with Atrazine] results in increased expression of CYP1B1 mRNA (PMID 36216167)
- Lycopene inhibits the reaction [Diethylhexyl Phthalate results in increased expression of CYP1B1 mRNA] (PMID 34670089, 36403809)
- Lycopene inhibits the reaction [Diethylhexyl Phthalate results in increased expression of CYP1B1 protein] (PMID 34670089, 36403809)
- Lycopene affects the reaction [Atrazine affects the expression of CYP2A4 mRNA] (PMID 36216167)
- Lycopene inhibits the reaction [Atrazine results in increased expression of CYP2A4 mRNA] (PMID 26775023)
- Lycopene promotes the reaction [Atrazine results in increased expression of CYP2B10 mRNA] (PMID 36216167)
- Lycopene affects the reaction [Atrazine results in increased expression of CYP2B9 mRNA] (PMID 26775023)
- Lycopene affects the reaction [Atrazine results in increased expression of CYP2C29 mRNA] (PMID 36216167)
- Lycopene inhibits the reaction [Atrazine results in increased expression of CYP2E1 mRNA] (PMID 26775023, 36216167)
- Lycopene inhibits the reaction [Diethylhexyl Phthalate results in increased expression of CYP2E1 mRNA] (PMID 36403809)
- Lycopene inhibits the reaction [Diethylhexyl Phthalate results in increased expression of CYP2E1 protein] (PMID 36403809)
- Lycopene inhibits the reaction [Atrazine results in increased expression of CYP2F2 mRNA] (PMID 36216167)
- Lycopene inhibits the reaction [Atrazine results in increased expression of CYP2J5 mRNA] (PMID 26775023, 36216167)
- Lycopene inhibits the reaction [Atrazine results in increased expression of CYP3A13 mRNA] (PMID 36216167)
- Lycopene inhibits the reaction [Atrazine results in increased expression of CYP3A57 mRNA] (PMID 26775023, 36216167)
- Lycopene inhibits the reaction [Atrazine results in increased expression of CYP4A14 mRNA] (PMID 36216167)
- Lycopene inhibits the reaction [Atrazine results in increased expression of CYP4A31 mRNA] (PMID 36216167)
- Lycopene inhibits the reaction [Atrazine results in increased expression of CYP4V3 mRNA] (PMID 36216167)
- Lycopene inhibits the reaction [Atrazine results in increased expression of CYP7B1 mRNA] (PMID 26775023)
- Lycopene inhibits the reaction [Diethylhexyl Phthalate results in increased expression of DNM1L mRNA] (PMID 33908429)
- Lycopene inhibits the reaction [Atrazine results in increased expression of GCLC mRNA] (PMID 36216167)
- Lycopene inhibits the reaction [Diethylhexyl Phthalate results in increased expression of GCLC mRNA] (PMID 35917956, 36610486)
- Lycopene inhibits the reaction [Atrazine results in increased expression of GCLM mRNA] (PMID 36216167)
- Lycopene inhibits the reaction [Diethylhexyl Phthalate results in increased expression of GCLM mRNA] (PMID 35917956)
- Lycopene inhibits the reaction [Diethylhexyl Phthalate results in decreased expression of and results in increased phosphorylation of GJA1 protein] (PMID 36087924)
- Lycopene inhibits the reaction [mono-(2-ethylhexyl)phthalate results in decreased expression of and results in increased phosphorylation of GJA1 protein] (PMID 36087924)
- Lycopene results in increased expression of and results in decreased phosphorylation of GJA1 protein (PMID 36087924)
- Lycopene inhibits the reaction [Atrazine results in increased expression of GPX1 mRNA] (PMID 36216167)
- Lycopene inhibits the reaction [Atrazine results in increased expression of GPX2 mRNA] (PMID 36216167)
- Lycopene affects the reaction [Atrazine affects the expression of GPX3 mRNA] (PMID 36216167)
- Lycopene affects the reaction [Atrazine affects the expression of GPX4 mRNA] (PMID 36216167)
- Lycopene inhibits the reaction [Atrazine results in increased expression of GPX5 mRNA] (PMID 36216167)
- Lycopene inhibits the reaction [Atrazine results in increased expression of GPX7 mRNA] (PMID 36216167)
- Lycopene inhibits the reaction [Atrazine results in decreased expression of GPX8 mRNA] (PMID 36216167)
- Lycopene inhibits the reaction [Diethylhexyl Phthalate results in increased expression of GSDMD protein] (PMID 36610486)
- Lycopene inhibits the reaction [Zearalenone results in decreased activity of GSR protein] (PMID 25682699)
- Lycopene inhibits the reaction [Diethylhexyl Phthalate results in increased expression of GSS mRNA] (PMID 35917956, 36610486)
- Lycopene inhibits the reaction [Diethylhexyl Phthalate results in increased expression of HAVCR1 protein] (PMID 34670089)
- Lycopene inhibits the reaction [Atrazine results in increased expression of HMOX1 mRNA] (PMID 30360616, 36216167)
- Lycopene inhibits the reaction [Diethylhexyl Phthalate results in decreased expression of HMOX1 mRNA] (PMID 36610486)
- Lycopene inhibits the reaction [Diethylhexyl Phthalate results in increased expression of HMOX1 mRNA] (PMID 35917956)
- Lycopene inhibits the reaction [Diethylhexyl Phthalate results in increased expression of HMOX1 protein] (PMID 35917956)
- Lycopene inhibits the reaction [Galactose results in decreased expression of HMOX1 mRNA] (PMID 28974442)
- Lycopene inhibits the reaction [Atrazine results in decreased expression of IL10 protein] (PMID 36216167)
- Lycopene inhibits the reaction [Diethylhexyl Phthalate results in increased expression of IL10 protein] (PMID 36583613)
- Lycopene inhibits the reaction [Zearalenone results in increased expression of IL10] (PMID 25682699)
- Lycopene inhibits the reaction [Diethylhexyl Phthalate results in increased expression of IL18 protein] (PMID 36610486)
- Lycopene inhibits the reaction [Atrazine results in increased expression of IL1B mRNA] (PMID 36216167)
- Lycopene inhibits the reaction [Diethylhexyl Phthalate results in increased expression of IL1B mRNA] (PMID 36610486)
- Lycopene inhibits the reaction [Diethylhexyl Phthalate results in increased expression of IL1B protein] (PMID 36610486)
- Lycopene inhibits the reaction [Galactose results in increased expression of IL1B protein] (PMID 28974442)
- Lycopene inhibits the reaction [Zearalenone results in increased expression of IL1B] (PMID 25682699)
- Lycopene inhibits the reaction [Zearalenone results in increased expression of IL2] (PMID 25682699)
- Lycopene inhibits the reaction [Atrazine results in increased expression of IL6 mRNA] (PMID 36216167)
- Lycopene inhibits the reaction [Atrazine results in increased expression of IL6 protein] (PMID 36216167)
- Lycopene inhibits the reaction [Diethylhexyl Phthalate results in increased expression of IL6 mRNA] (PMID 36583613)
- Lycopene inhibits the reaction [Diethylhexyl Phthalate results in increased expression of IL6 protein] (PMID 36583613)
- Lycopene inhibits the reaction [Zearalenone results in increased expression of IL6] (PMID 25682699)
- Lycopene inhibits the reaction [Diethylhexyl Phthalate results in increased expression of IRF3 mRNA] (PMID 36583613)
- Lycopene inhibits the reaction [Diethylhexyl Phthalate results in increased phosphorylation of IRF3 protein] (PMID 36583613)
- Lycopene inhibits the reaction [Diethylhexyl Phthalate results in increased expression of IRF7 mRNA] (PMID 36583613)
- Lycopene inhibits the reaction [Diethylhexyl Phthalate results in decreased expression of JUP protein] (PMID 36087924)
- Lycopene inhibits the reaction [mono-(2-ethylhexyl)phthalate results in decreased expression of JUP protein] (PMID 36087924)
- Lycopene inhibits the reaction [Atrazine results in decreased expression of KEAP1 mRNA] (PMID 30360616, 36216167)
- Lycopene inhibits the reaction [Atrazine results in decreased expression of KEAP1 protein] (PMID 36216167)
- Lycopene inhibits the reaction [Diethylhexyl Phthalate results in decreased expression of KEAP1 mRNA] (PMID 35917956)
- Lycopene inhibits the reaction [Diethylhexyl Phthalate results in decreased expression of KEAP1 protein] (PMID 35917956)
- Lycopene inhibits the reaction [Diethylhexyl Phthalate results in increased expression of KEAP1 protein] (PMID 36610486)
- Lycopene inhibits the reaction [Diethylnitrosamine results in increased expression of LPO protein] (PMID 24144777)
- Lycopene inhibits the reaction [Diethylhexyl Phthalate results in increased lipidation of and results in increased localization of MAP1LC3A protein] (PMID 33908429)
- Lycopene inhibits the reaction [Diethylhexyl Phthalate results in increased localization of MAP1LC3B protein] (PMID 36583613)
- Lycopene inhibits the reaction [Atrazine results in increased expression of MAPK1 mRNA] (PMID 30360616)
- Lycopene inhibits the reaction [Diethylhexyl Phthalate results in increased expression of MFN1 mRNA] (PMID 33908429)
- Lycopene inhibits the reaction [Diethylhexyl Phthalate results in increased expression of MFN2 mRNA] (PMID 33908429)
- Lycopene inhibits the reaction [Diethylhexyl Phthalate results in increased expression of MFN2 protein] (PMID 33908429)
- Lycopene inhibits the reaction [Acetaminophen results in increased activity of MMP2 protein] (PMID 27989599)
- Lycopene inhibits the reaction [Atrazine affects the localization of NFE2L2 protein] (PMID 36216167)
- Lycopene inhibits the reaction [Atrazine results in increased expression of NFE2L2 mRNA] (PMID 30360616, 36216167)
- Lycopene inhibits the reaction [Atrazine results in increased expression of NFE2L2 protein] (PMID 30360616)
- Lycopene inhibits the reaction [Diethylhexyl Phthalate results in increased expression of NFE2L2 mRNA] (PMID 35917956, 36610486)
- Lycopene inhibits the reaction [Diethylhexyl Phthalate results in increased expression of NFE2L2 protein] (PMID 35917956, 36610486)
- Lycopene inhibits the reaction [Diethylhexyl Phthalate results in increased expression of NLRP3 protein] (PMID 36610486)
- Lycopene inhibits the reaction [Atrazine results in decreased expression of NQO1 protein] (PMID 30360616)
- Lycopene inhibits the reaction [Atrazine results in increased expression of NQO1 mRNA] (PMID 30360616, 36216167)
- Lycopene inhibits the reaction [Diethylhexyl Phthalate results in increased expression of NQO1 mRNA] (PMID 35917956)
- Lycopene inhibits the reaction [Diethylhexyl Phthalate results in increased expression of NQO1 protein] (PMID 36610486)
- Lycopene inhibits the reaction [Galactose results in decreased expression of NQO1 mRNA] (PMID 28974442)
- Lycopene inhibits the reaction [Atrazine results in increased expression of NR1I2 mRNA] (PMID 36216167)
- Lycopene inhibits the reaction [Atrazine results in increased expression of NR1I2 protein] (PMID 36216167)
- Lycopene inhibits the reaction [Diethylhexyl Phthalate results in increased expression of NR1I2 mRNA] (PMID 36403809)
- Lycopene inhibits the reaction [Diethylhexyl Phthalate results in increased expression of NR1I2 protein] (PMID 36403809)
- Lycopene inhibits the reaction [Atrazine results in increased expression of NR1I3 mRNA] (PMID 36216167)
